Compound: Potassium dichromate
KEGG compound C15227

## Properties
- Formula: K2Cr2O7
- Exact mass: 293.7728
- Mol weight: 294.18

## Cross-references
- CAS: 7778-50-9
- PubChem: 17396224
- ChEBI: 53444
- J-GLOBAL: J43.946K
